Reaction: H2O + VAMP1 <-> Peptide (SABIO-RK)

Clostridium botulinum: bontoxilysin (EC 3.4.24.69), botB (P10844), VAMP1 (P23763). Source: Structural characterisation of the catalytic domain of botulinum neurotoxin X - high activity and unique substrate specificity (PMID 29540745).
  H2O + VAMP1 => Peptide; cofactor Zn2+; recombinant; 37 °C; concentration(Zn2+) 1e-05 M, Km(VAMP1) 8.2e-06 ± 8e-07 M, concentration(unknown compound) 4.8e-09 M, concentration(VAMP1) 7.5e-06 M, Vmax 3.667e-09 ± 1.667e-10 M s^-1, kcat/Km(VAMP1) 1e+05 M^-1 s^-1, kcat 0.7667 s^-1
Clostridium botulinum: bontoxilysin (EC 3.4.24.69), VAMP1 (P23763), CBB2_0680 (P0DPK1). Source: Structural characterisation of the catalytic domain of botulinum neurotoxin X - high activity and unique substrate specificity (PMID 29540745).
  H2O + VAMP1 => Peptide; cofactor Zn2+; recombinant; 37 °C; kcat/Km(VAMP1) 1.05e+06 M^-1 s^-1, Km(VAMP1) 4.3e-06 ± 3e-07 M, concentration(VAMP1) 7.5e-06 M, concentration(Zn2+) 1e-05 M, Vmax 1.083e-08 ± 5e-10 M s^-1, concentration(unknown compound) 2.4e-09 M, kcat 4.517 s^-1
Clostridium tetani: tentoxilysin (EC 3.4.24.68), VAMP1 (P23763), tetX (P04958). Source: Structural characterisation of the catalytic domain of botulinum neurotoxin X - high activity and unique substrate specificity (PMID 29540745).
  H2O + VAMP1 => Peptide; cofactor Zn2+; recombinant; 37 °C; kcat/Km(VAMP1) 5e+04 M^-1 s^-1, Km(VAMP1) 2.8e-06 ± 8e-07 M, concentration(VAMP1) 7.5e-06 M, concentration(unknown compound) 9.2e-08 M, concentration(Zn2+) 1e-05 M, kcat 0.1167 s^-1, Vmax 1e-09 ± 1.667e-10 M s^-1